Pathway figure: Neuroinflammation and oxidative stress act in concert to promote neurodegeneration in the diabetic retina and optic nerve: galectin-3 participation
Paper: Neuroinflammation and oxidative stress act in concert to promote neurodegeneration in the diabetic retina and optic nerve: galectin-3 participation. Henrique Rocha Mendonça, et al. Neural Regen Res. 2020 Apr;15(4):625-635. PMC6975153, F2
Candidate Homo sapiens genes, from OCR of the figure and alias matching: GABPA, NFE2L2, NCOR1, NCOR2, RNF125, PARP1, COL11A2, PARP2, PARP3, PARP4, PARP6, PARP8, PARP9, PARP10, PARP11, PARP12, PARP14, PARP15, PARP16, TNKS, TNKS2, TIPARP, GAPDH, GAPDHP44, SOD1, SOD2, SOD3, PRRT2, PRKCA, PRKCB, PRKCD, PRKCE, PRKCG, PRKCH, PRKCI, PRKCQ, PRKCZ, PRKD3

Caption: Multiple pathways for oxidative stress in diabetes.During diabetes, there is an increase in reactive oxygen species (ROS) production due to cytosolic increased nicotinamide adenine dinucleotide phosphate oxidase activity, dysfunctional mitochondrial electron transport chain and a reduction of cellular antioxidant capacity, such as glutathione (GSH) and superoxide dismutase (SOD), leading to oxidative stress. Oxidative stress leads to DNA damage, which activates DNA repair enzymes, such as poly (adenosine diphosphate-ribose) polymerase (PARP). This results in ADP increase and glycerol-3-phosphate dehydrogenase (GAPDH) inhibition. The impairment of GAPDH results in glycolytic intermediates accumulation. Consequently, these molecules are used in other biochemical pathways, such pollyol and hexosamine pathways, advanced glycation end product (AGE) formation and also increase protein kinase C (PKC) activation. All these pathways are associated with an increase in oxidative stress, leading to a positive-feedback of ROS production. Nrf2 is a transcriptional factor that is associated to an antioxidative response. In that way, activation of Nrf2 pathway could be a possible mechanism to break the vicious cycle of ROS production in diabetic retinopathy development. ETC: Electron transport chain.
